Caption: Schematic signal pathway by which Pi affects in NHBE cells. Based on our studies with the transport inhibitor, Foscarnet, Pi is transported into NHBE cells through a sodium-dependent phosphate transporter (NPT) and results in the activation of Akt by phosphorylation of Thr308. Such activated Akt phosphorylates Raf, MEK, ERK, then facilitates Mnk1 translocation from cytosol into nucleus resulting increased cap-dependent protein translation.
Paper: Elevated Inorganic Phosphate Stimulates Akt-ERK1/2-Mnk1 Signaling in Human Lung Cells. Seung-Hee Chang, et al. Am J Respir Cell Mol Biol. 2006 Nov;35(5):528-539. PMC2643273, F8
Pathway figure: Elevated Inorganic Phosphate Stimulates Akt-ERK1/2-Mnk1 Signaling in Human Lung Cells
